N(6)-methyl-L-lysyl-[citrate synthase] (cpd42650) in ModelSEED biochemistry

Formed in:
- S-Adenosyl-L-methionine + L-lysyl-[citrate synthase] <=> S-Adenosyl-homocysteine + H+ + N(6)-methyl-L-lysyl-[citrate synthase] (rxn53917)
Consumed in:
- S-Adenosyl-L-methionine + N(6)-methyl-L-lysyl-[citrate synthase] <=> S-Adenosyl-homocysteine + H+ + N(6),N(6)-dimethyl-L-lysyl-[citrate synthase] (rxn53918)